EC 1.4.3.3: D-amino-acid oxidase (BRENDA) (part 2 of 19)
Reaction: a D-amino acid + H2O + O2 = a 2-oxo carboxylate + NH3 + H2O2

Protein (continued):
- DAO (A0PFJ3); Zea mays [Gholizadeh 2009]
- Dao (O35078); Rattus norvegicus [Pollegioni 2007a, Yoshikawa 2008, Ono 2009]
- DAO (P00371); Sus scrofa [Pollegioni 2007a, Pollegioni 2007b, Nguyen 2009, Trimmer 2017, Yasukawa 2018, Yasukawa 2020, Subramanian 2018]
- DAO (P14920); Homo sapiens [Kawazoe 2007a, Sparey 2008, Pollegioni 2007a, Pollegioni 2007b, Adage 2008, Duplantier 2009, Caldinelli 2010, Raje 2013, Hopkins 2013, Kato 2018, Rosini 2017, Murtas 2017, Rachadech 2020, Subramanian 2018]
- Dao (P18894); Mus musculus [Pollegioni 2007a, Labrie 2009a, Miyoshi 2009, Sasabe 2016]
- dao (Q1AYM8) (putative; strain DSM 9941); Rubrobacter xylanophilus [Pollegioni 2008]
- dao (Q7X2D3); Glutamicibacter protophormiae [Geueke 2007, Pollegioni 2008]
- dao.2 (Q6NY97) (putative D-amino acid oxidase-2); Danio rerio [Chen 2007]
- DAO1 (A0A499UB99); Rasamsonia emersonii [Shimekake 2019]
- DAO1 (P80324); Rhodotorula toruloides [Sacchi 2002, Boselli 2002, Piubelli 2002, Caldinelli 2006, Boselli 2007, Pollegioni 2007b, Caligiuri 2008, Khoronenkova 2008b, Hsieh 2009, Rosini 2009, Saam 2010, Rosini 2017]
- DAO1 (P80324) (DAO1; i.e. Rhodosporidium toruloides); Rhodotorula toruloides [Abad 2011]
- DAO1 (P80324) (formerly Rhodotorula gracilis); Rhodotorula toruloides [Pollegioni 2008, Pollegioni 2007a]
- DAO1 (Q6R4Q9); Trigonopsis variabilis [Abad 2010, Wong 2010]
- DAO1 (Q6R4Q9), DAO1 (Q99042); Trigonopsis variabilis [Slavica 2005]
- DAO1 (Q99042); Trigonopsis variabilis [Pollegioni 2008, Arroyo 2007, Pollegioni 2007a, Pollegioni 2007b, Khoronenkova 2008b]
- DAO1 (Q9HGY3); [Candida] boidinii [Tishkov 2005, Pollegioni 2008, Pollegioni 2007a]
- P24552; Fusarium solani [Pollegioni 2008]
- Q6TGN2; Cyprinus carpio [Sarower 2003a, Sarower 2005, Pollegioni 2007a]
- Q9RIA4 (putative); Mycobacterium leprae [Pollegioni 2008]

Reaction and mechanism:
- a D-amino acid + H2O + O2 = a 2-oxo carboxylate + NH3 + H2O2 (catalytic mechanism, reductive half-reaction mechanism, wild-type and S19G/S120P/Q144R/K321M/A345V mutant enzymes, overview); Rhodotorula toruloides [Rosini 2009]
- a D-amino acid + H2O + O2 = a 2-oxo carboxylate + NH3 + H2O2 (ping pong bi bi mechanism); Rhodotorula toruloides [Pollegioni 1992]

Natural substrates and products:
- D-amino acid oxidase is an enzyme catalyzing the strict stereospecificity the oxidative deamination of neutral and polar D-amino acids to alpha-keto acids, NH3 and hydrogen peroxide; Rattus norvegicus [Zhao 2009a]
- DAAO interacts with its physiological partner pLG72, the interaction is not inhibited by benzoate and chlorpromazine; Homo sapiens [Caldinelli 2010]
- DAAO is a catabolic flavoenzyme that catalyzes the oxidative deamination of D-amino acids to the corresponding a-keto acids, hydrogen peroxide, and ammonia. DAAO is strictly specific for D-isomers of amino acids; Homo sapiens [Caldinelli 2009]
- DAO catalyzes the oxidative degradation of most of the D-amino acids in mammals; Mus musculus [Tojo 2009]
- first enzyme involved in the catabolism of D-amino acids. The inducer D-Ala acts by increasing the rate of DAAO mRNA transcription. Ammonium sulfate appears to have a negative effect on DAAO mRNA translation and on the expression of DAAO activity. The best expression of DAAO activity is obtained by growing the cells for 12 h at 30°C in the presence of glucose and D-alanine using cell pre-cultured for 10 h on glucose and L-Ala; Rhodotorula toruloides [Molla 2003]
- the amount of the neutral D-amino acids are regulated, each D-amino acid is regulated in a different way; Mus musculus [Hamase 2005]
- the enzyme interacts with the mammalian protein modulator pLG72; Rattus norvegicus [Frattini 2011]
- the enzyme is involved in the conversion of cephalosporin C; Trigonopsis variabilis [Dib 2008]
- the flavoenzyme catalyzes the oxidative deamination of neutral and basic D-amino acids to the corresponding 2-oxo acids and H2O2 with concomitant reduction of FAD; Rattus norvegicus [Chung 2010]
- the mechanism of the enzyme regulation is complex and multi-parametric because the same enzyme simultaneously influences the level of different D-amino acids, which can result in opposing effects, overview; Homo sapiens, Sus scrofa, Trigonopsis variabilis, Rhodotorula toruloides [Khoronenkova 2008b]
- a D-amino acid + H2O + O2 -> a 2-oxo acid + NH3 + H2O2 (D-amino-acid oxidase catalyzes the oxidative deamination of D-amino acids, stereoisomers of the naturally occurring L-amino acids); Rattus norvegicus [Konno 2009]
- cephalosporin C + H2O + O2 -> 7-(5-oxoadipoamido)cephalosporanic acid + NH3 + H2O2; Trigonopsis variabilis, Rhodotorula toruloides [Szwajcer 1985, Schraeder 1996, Pollegioni 2000, Pilone 2000, Vikartovska-Welwardova 1999]
- D-2-aminobutyrate + H2O + O2 -> 2-oxobutyrate + NH3 + H2O2; Sus scrofa [Dixon 1965b, Bergmeyer 1974]
- D-3,4-dihydroxyphenylalanine + H2O + O2 -> ? (D-Dopa undergoes unidirectional chiral inversion and further suggest that D-Dopa is first oxidatively deaminated by DAAO to its alpha-keto acid and then transaminated by dopa transaminase to L-Dopa); Rattus norvegicus [Wu 2006]
- D-3,4-dihydroxyphenylalanine + H2O + O2 -> ? + H2O2 + NH3; Homo sapiens [Khoronenkova 2008b]
- D-Ala + H2O + O2 -> pyruvate + NH3 + H2O2; Caenorhabditis elegans, Sus scrofa, Mus musculus [Katane 2010b, Yoshimoto 2014, Sasabe 2016, Liu 2017]
- D-alanine + H2O + O2 -> pyruvate + H2O2 + NH3; Homo sapiens [Khoronenkova 2008b]
- D-alanine + H2O + O2 -> pyruvate + NH3 + H2O2; Rhodotorula toruloides, Homo sapiens, Rattus norvegicus, Trigonopsis variabilis, Zea mays, Mus musculus, Sus scrofa [Caligiuri 2008, Williams 2009, Khoronenkova 2008b, Gholizadeh 2009, Smith 2009, Zhao 2009a, Abou El-Magd 2009, Tojo 2009, Romano 2009, Konno 2010, Saam 2010]
- D-alanine + H2O + O2 -> pyruvate + NH3 + H2O2 (enzyme works as a metabolizing agent of exogenous and endogenous free D-Ala that is abundant in aquatic invertebrates such as crustaceans and bivalve mollusks, which are potential food sources of the fish. After oral administration of D-Ala at 0.005 mM/g body weight per day to carp for 30 days, enzyme activity increases by about 8fold, 3fold, and 1.5fold in intestine, hepatopancreas, and kidney, respectively, whereas no increase is found in brain); Cyprinus carpio [Sarower 2003b]
- D-alanine + H2O + O2 -> pyruvate + NH3 + H2O2 (the inducible enzyme plays an important physiological role in metabolizing exogenous D-Ala that is abundant in their prey invertebrates, crustaceans, and mollusks); Cyprinus carpio [Sarower 2003a]
- D-alanine + H2O + O2 -> pyruvic acid + NH3 + H2O2; Sus scrofa, Rhodotorula toruloides, Candida tropicalis, Neurospora crassa, Chlorella vulgaris, Trigonopsis variabilis, [Candida] boidinii, Arion ater, Achatina achatina [Dixon 1965b, Tosa 1974, Pollegioni 1992, Yoshizawa 1986, Rosenfeld 1977, Pistorius 1977, Simonetta 1982, Kubicek-Pranz 1985, Schraeder 1996, Bergmeyer 1974, Simonetta 1987, Yurimoto 2001, Pollegioni 1994, Pollegioni 1995, Parveen 2001, Moreno 1996]
- D-alpha-aminoadipate + H2O + O2 -> 2-oxoadipate + NH3 + H2O2; Trigonopsis variabilis [Kubicek-Pranz 1985]
- D-amino acid + H2O + O2 -> 2-oxo acid + NH3 + H2O2; Trigonopsis variabilis [Abad 2010]
- D-amino acid + H2O + O2 -> 2-oxocarboxylate + NH3 + H2O2; Homo sapiens, Mus musculus, Trigonopsis variabilis, Xenopus laevis, Rattus norvegicus, Schizosaccharomyces pombe [Sacchi 2012, Miyoshi 2012, Komarova 2012, Raje 2013, Soma 2013, Kopf 2011, Frattini 2011, Hondo 2013, Gisby 2012, Hou 2013]
- D-amino acid + H2O + O2 => 2-oxocarboxylate + NH3 + H2O2; Homo sapiens, [Candida] boidinii, Rhodotorula toruloides, Trigonopsis variabilis [Pollegioni 2011]
- D-amino acid + H2O + O2 => a 2-oxo carboxylate + NH3 + H2O2; Glutamicibacter protophormiae [Pollegioni 2011]
- D-Arg + H2O + O2 -> 5-guanidino-2-oxopentanoate + NH3 + H2O2; Sus scrofa [Liu 2017]
- D-Arg + H2O + O2 -> 5-guanidino-2-oxopentanoic acid + NH3 + H2O2; Caenorhabditis elegans [Katane 2010b]
- D-arginine + H2O + O2 -> 5-guanidino-2-oxopentanoic acid + NH3 + H2O2; Trigonopsis variabilis, Rhodotorula toruloides [Kubicek-Pranz 1985, Pollegioni 1995]
- D-Asn + H2O + O2 -> 2-oxosuccinamate + NH3 + H2O2; Sus scrofa [Liu 2017]
- D-Asp + H2O + O2 -> oxaloacetate + NH3 + H2O2; Sus scrofa [Liu 2017]
- D-asparagine + H2O + O2 -> 2-oxosuccinamic acid + NH3 + H2O2; Chlorella vulgaris, Rhodotorula toruloides, [Candida] boidinii [Pistorius 1977, Simonetta 1987, Yurimoto 2001]
- D-aspartic acid + H2O + O2 -> oxaloacetate + NH3 + H2O2 (weak activity); Sus scrofa [Tosa 1974]
- D-citrulline + H2O + O2 -> 2-oxo-5-ureidopentanoic acid + NH3 + H2O2; Trigonopsis variabilis [Kubicek-Pranz 1985]
- D-cysteine + H2O + O2 -> 2-oxo-3-thiopropionic acid + NH3 + H2O2; Rhodotorula toruloides, Candida tropicalis [Pollegioni 1992, Yoshizawa 1986, Simonetta 1987]
- D-ethionine + H2O + O2 -> 4-ethylsulfanyl-2-oxobutyric acid + NH3 + H2O2; Neurospora crassa, Trigonopsis variabilis [Rosenfeld 1977, Kubicek-Pranz 1985]
- D-Gln + H2O + O2 -> 2-oxoglutaramate + NH3 + H2O2; Sus scrofa [Liu 2017]
- D-Glu + H2O + O2 -> alpha-ketoglutarate + NH3 + H2O2; Sus scrofa [Liu 2017]
- D-glutamic acid + H2O + O2 -> alpha-ketoglutarate + NH3 + H2O2; Chlorella vulgaris [Pistorius 1977]
- D-glutamine + H2O + O2 -> 2-oxoglutaramate + NH3 + H2O2; Candida tropicalis, Chlorella vulgaris, Rhodotorula toruloides [Yoshizawa 1986, Pistorius 1977, Simonetta 1987]
- D-His + H2O + O2 -> 3-(1H-imidazol-4-yl)-2-oxopropanoic acid + NH3 + H2O2; Caenorhabditis elegans, Sus scrofa [Katane 2010b, Liu 2017]
- D-histidine + H2O + O2 -> 3-(1H-imidazol-4-yl)-2-oxopropanoate + NH3 + H2O2; Sus scrofa, Candida tropicalis, Trigonopsis variabilis, Chlorella vulgaris [Dixon 1965b, Yoshizawa 1986, Berg 1976, Pistorius 1977, Kubicek-Pranz 1985]
- D-Ile + H2O + O2 -> 3-methyl-2-oxopentanoate + NH3 + H2O2; Sus scrofa [Liu 2017]
- D-isoleucine + H2O + O2 -> 3-methyl-2-oxopentanoic acid + NH3 + H2O2; Sus scrofa, Candida tropicalis, Chlorella vulgaris, Trigonopsis variabilis, Rhodotorula toruloides [Tosa 1974, Yoshizawa 1986, Pistorius 1977, Kubicek-Pranz 1985, Simonetta 1987]
- D-kynurenine + H2O + O2 -> kynurenic acid + NH3 + H2O2; Homo sapiens [Sacchi 2012]
- D-kynurenine + NH3 + H2O2 -> kynurenic acid + NH3 + H2O2; Mus musculus [Notarangelo 2015]
- D-Leu + H2O + O2 -> 4-methyl-2-oxopentanoate + NH3 + H2O2; Sus scrofa [Liu 2017]
- D-leucine + H2O + O2 -> 4-methyl-2-oxopentanoic acid + NH3 + H2O2; Sus scrofa, Rhodotorula toruloides, Candida tropicalis, Trigonopsis variabilis, Neurospora crassa, Chlorella vulgaris, [Candida] boidinii [Tosa 1974, Pollegioni 1992, Yoshizawa 1986, Berg 1976, Rosenfeld 1977, Pistorius 1977, Simonetta 1982, Kubicek-Pranz 1985, Simonetta 1987, Yurimoto 2001, Moreno 1996]
- D-Lys + H2O + O2 -> 6-amino-2-oxohexanoic acid + NH3 + H2O2; Sus scrofa [Liu 2017]
- D-Met + H2O + O2 -> 4-methylthio-2-oxobutanoate + NH3 + H2O2; Sus scrofa [Liu 2017]
- D-methionine + H2O + O2 -> 4-methylsulfanyl-2-oxobutanoate + NH3 + H2O2; Trigonopsis variabilis, Trigonopsis variabilis ATCC 10679, Rhodotorula toruloides [Mueller 2010, Abad 2011]
- D-methionine + H2O + O2 -> 4-methylthio-2-oxobutanoic acid + NH3 + H2O2; Sus scrofa, Rhodotorula toruloides, Trigonopsis variabilis, Neurospora crassa, Chlorella vulgaris, [Candida] boidinii, Arion ater, Achatina achatina [Dixon 1965b, Tosa 1974, Pollegioni 1992, Berg 1976, Rosenfeld 1977, Pistorius 1977, Simonetta 1982, Kubicek-Pranz 1985, Schraeder 1996, Bergmeyer 1974, Simonetta 1987, Yurimoto 2001, Pollegioni 1994, Pollegioni 1995, Parveen 2001, Moreno 1996]
- D-norleucine + H2O + O2 -> 2-oxohexanoate + NH3 + H2O2; Sus scrofa, Rhodotorula toruloides, Neurospora crassa [Dixon 1965b, Pollegioni 1992, Rosenfeld 1977, Bergmeyer 1974]
- D-norvaline + H2O + O2 -> 2-oxopentanoate + NH3 + H2O2; Sus scrofa, Rhodotorula toruloides, Neurospora crassa [Dixon 1965b, Pollegioni 1992, Rosenfeld 1977, Bergmeyer 1974, Pollegioni 1995]
- D-ornithine + H2O + O2 -> 5-amino-2-oxopentanoate + NH3 + H2O2; Sus scrofa [Dixon 1965b]
- D-Phe + H2O + O2 -> phenylpyruvate + NH3 + H2O2; Caenorhabditis elegans, Sus scrofa [Katane 2010b, Yoshimoto 2014, Liu 2017]
- D-phenylalanine + H2O + O2 -> phenylpyruvate + NH3 + H2O2; Rhodotorula toruloides [Caligiuri 2008]
- D-phenylalanine + H2O + O2 -> phenylpyruvic acid + NH3 + H2O2; Sus scrofa, Rhodotorula toruloides, Neurospora crassa, Chlorella vulgaris, Trigonopsis variabilis, [Candida] boidinii, Arion ater, Achatina achatina [Tosa 1974, Pollegioni 1992, Rosenfeld 1977, Pistorius 1977, Kubicek-Pranz 1985, Schraeder 1996, Simonetta 1987, Yurimoto 2001, Pollegioni 1994, Pollegioni 1995, Parveen 2001, Moreno 1996]
- D-Pro + H2O + O2 -> 2-oxopentanoic acid + NH3 + H2O2; Mus musculus, Sus scrofa [Sasabe 2016, Liu 2017]
- D-proline + H2O + O2 -> 2-oxopentanoate + NH3 + H2O2; Trigonopsis variabilis [Khoronenkova 2008b]
- D-proline + H2O + O2 -> 2-oxopentanoic acid + NH3 + H2O2; Sus scrofa, Rhodotorula toruloides, Candida tropicalis, Chlorella vulgaris, [Candida] boidinii, Arion ater, Achatina achatina [Dixon 1965b, Pollegioni 1992, Yoshizawa 1986, Yagi 1971, Pistorius 1977, Simonetta 1982, Bergmeyer 1974, Simonetta 1987, Yurimoto 2001, Pollegioni 1994, Pollegioni 1995, Parveen 2001]
- D-Ser + H2O + O2 -> 2-oxo-3-hydroxypropionate + NH3 + H2O2; Caenorhabditis elegans, Homo sapiens, Sus scrofa [Katane 2010b, Sacchi 2013, Hin 2016, Hin 2015, Yoshimoto 2014, Liu 2017]
- D-serine + H2O + O2 -> 2-oxo-3-hydroxypropionate + NH3 + H2O2; Homo sapiens, Rattus norvegicus, Trigonopsis variabilis, Mus musculus [Williams 2009, Khoronenkova 2008b, Labrie 2009a, Smith 2009, Zain 2010, Konno 2010, Chung 2010]

References:
[Sacchi 2002] Sacchi, S.; Lorenzi, S.; Molla, G.; Pilone, M.S.; Rossetti, C.; Pollegioni, L. Engineering the substrate specificity of D-amino-acid oxidase (2002), J. Biol. Chem., 277, 27510-27516.
[Dixon 1965b] Dixon, M.; Kleppe, K. D-Amino acid oxidase II. specificity, competitive inhibition and reaction sequence (1965), Biochim. Biophys. Acta, 96, 368-382.
[Tosa 1974] Tosa, T.; Sano, R.; Chibata, I. Immobilized D-amino acid oxidase. Preparation, some enzymatic properties, and potential uses (1974), Agric. Biol. Chem., 38, 1529-1534.
[Pollegioni 1992] Pollegioni, L.; Falbo, A.; Pilone, M.S. Specificity and kinetics of Rhodotorula gracilis D-amino acid oxidase (1992), Biochim. Biophys. Acta, 1120, 11-16.
[Yoshizawa 1986] Yoshizawa, M.; Ueda, M.; Mozaffar, S.; Tanaka, A. Some properties of peroxisome-associated D-amino acid oxidase from Candida tropicalis (1986), Agric. Biol. Chem., 50, 2637-2638.
[Yagi 1971] Yagi, K. D-Amino acid oxidase and its complexes (hog kidney) (1971), Methods Enzymol., 17B, 608-622.
[Berg 1976] Berg, C.P.; Rodden, F.A. Purification of D-amino oxidase from Trigonopsis variabilis (1976), Anal. Biochem., 71, 214-222.
[Rosenfeld 1977] Rosenfeld, M.G.; Leiter, E.H. Isolation and characterization of a mitochondrial D-amino acid oxidase from Neurospora crassa (1977), Can. J. Biochem., 55, 66-74.
[Pistorius 1977] Pistorius, E.K.; Voss, H. A D-amino acid oxidase from Chlorella vulgaris (1977), Biochim. Biophys. Acta, 481, 395-406.
[Simonetta 1982] Simonetta, M.P.; Vanoni, M.A.; Curti, B. D-Amino acid oxidase activity in the yeast Rhodotorula gracilis (1982), FEMS Microbiol. Lett., 15, 27-31.
[Szwajcer 1985] Szwajcer, E.; Mosbach, K. Isolation and partial characterization of a D-amino acid oxidase active against cephalosporin. c from the yeast Trigonopsis variabilis (1985), Biotechnol. Lett., 7, 1-7.
[Kubicek-Pranz 1985] Kubicek-Pranz, E.M.; Röhr, M. D-amino acid oxidase from the yeast Trigonopsis variabilis (1985), J. Appl. Biochem., 7, 104-113.
[Schraeder 1996] Schraeder, T.; Andreesen, J.R. Properties and chemical modification of D-amino acid oxidase from Trigonopsis variabilis (1996), Arch. Microbiol., 165, 41-47.
[Bergmeyer 1974] Bergmeyer, H.U. D-Aminosäure-Oxydase (1974), Methods Enzym. Anal. , 3rd Ed. (Bergmeyer, H. U. , ed. ), 1, 460-461.
[Simonetta 1987] Simonetta, M.P.; Vanoni, M.A.; Casalin, P. Purification and properties of D-amino-acid oxidase, an inducible flavoenzyme from Rhodotorula gracilis (1987), Biochim. Biophys. Acta, 914, 136-142.
[Yurimoto 2001] Yurimoto, H.; Hasegawa, T.; Sakai, Y.; Kato, N.; Biosci. Biotechnol. Biochem. 65, 627-633 (2001) Characterization and high-level production of D-amino acid oxidase in Candida boidinii
[Pollegioni 2000] Pollegioni, L.; Porrini, D.; Molla, G.; Pilone, M.S. Redox potentials and their pH dependence of D-amino-acid oxidase of Rhodotorula gracilis and Trigonopsis variabilis (2000), Eur. J. Biochem., 267, 6624-6632.
[Pollegioni 1994] Pollegioni, L.; Fukui, K.; Massey, V. Studies on the kinetic mechanism of pig kidney D-amino acid oxidase by site-directed mutagenesis of tyrosine 224 and tyrosine 228 (1994), J. Biol. Chem., 269, 31666-31673.
[Pollegioni 1995] Pollegioni, L.; Ceciliani, F.; Curti, B.; Ronchi, S.; Pilone, M.S.; Biochem. J. 310, 577-583 (1995) Studies on the structural and functional aspects of Rhodotorula gracilis D-amino acid oxidase by limited trypsinolysis
[Pilone 2000] Pilone, M.S. D-Amino acid oxidase: new findings (2000), Cell. Mol. Life Sci., 57, 1732-1747.
[Vikartovska-Welwardova 1999] Vikartovska-Welwardova, A.; Michalkova, E.; Gemeiner, P.; Welward, L. Stabilization of D-amino-acid oxidase from Trigonopsis variabilis by manganese dioxide (1999), Folia Microbiol. (Praha), 44, 380-384.
[Parveen 2001] Parveen, Z.; Large, A.; Grewal, N.; Lata, N.; Cancio, I.; Cajaraville, M.P.; Perry, C.J.; Connock, M.J. D-Aspartate oxidase and D-amino acid oxidase are localized in the peroxisomes of terrestrial gastropods (2001), Eur. J. Cell Biol., 80, 651-660.
[Moreno 1996] Moreno, J.A.; Montes, F.J.; Catalan, J.; Galan, M.A. Inhibition of D-amino acid oxidase by alpha-keto acids analogs of amino acids (1996), Enzyme Microb. Technol., 18, 379-382.
[Sarower 2003a] Sarower, M.G.; Okada, S.; Abe, H. Molecular characterization of D-amino acid oxidase from common carp Cyprinus carpio and its induction with exogenous free D-alanine (2003), Arch. Biochem. Biophys., 420, 121-129.
[Tishkov 2005] Tishkov, V.I.; Khoronenkova, S.V. D-Amino acid oxidase: structure, catalytic mechanism, and practical application (2005), Biochemistry, 70, 40-54.
[Sarower 2005] Sarower, M.G.; Okada, S.; Abe, H. Catalytic and structural characteristics of carp hepatopancreas D-amino acid oxidase expressed in Escherichia coli (2005), Comp. Biochem. Physiol. B, 140, 417-425.
[Boselli 2002] Boselli, A.; Sacchi, S.; Job, V.; Pilone, M.S.; Pollegioni, L. Role of tyrosine 238 in the active site of Rhodotorula gracilis D-amino acid oxidase. A site-directed mutagenesis study (2002), Eur. J. Biochem., 269, 4762-4771.
[Piubelli 2002] Piubelli, L.; Caldinelli, L.; Molla, G.; Pilone, M.S.; Pollegioni, L. Conversion of the dimeric D-amino acid oxidase from Rhodotorula gracilis to a monomeric form. A rational mutagenesis approach (2002), FEBS Lett., 526, 43-48.
[Sarower 2003b] Sarower, M.G.; Matsui, T.; Abe, H. Distribution and characteristics of D-amino acid and D-aspartate oxidases in fish tissues (2003), J. Exp. Zool. A, 295, 151-159.
[Molla 2003] Molla, G.; Motteran, L.; Piubelli, L.; Pilone, M.S.; Pollegioni, L. Regulation of D-amino acid oxidase expression in the yeast Rhodotorula gracilis (2003), Yeast, 20, 1061-1069.
[Slavica 2005] Slavica, A.; Dib, I.; Nidetzky, B. Single-site oxidation, cysteine 108 to cysteine sulfinic acid, in D-amino acid oxidase from Trigonopsis variabilis and its structural and functional consequences (2005), Appl. Environ. Microbiol., 71, 8061-8068.
[Hamase 2005] Hamase, K.; Konno, R.; Morikawa, A.; Zaitsu, K. Sensitive determination of D-amino acids in mammals and the effect of D-amino-acid oxidase activity on their amounts (2005), Biol. Pharm. Bull., 28, 1578-1584.
[Wu 2006] Wu, M.; Zhou, X.J.; Konno, R.; Wang, Y.X. D-dopa is unidirectionally converted to L-dopa by D-amino acid oxidase, followed by dopa transaminase (2006), Clin. Exp. Pharmacol. Physiol., 33, 1042-1046.
[Caldinelli 2006] Caldinelli, L.; Molla, G.; Pilone, M.S.; Pollegioni, L. Tryptophan 243 affects interprotein contacts, cofactor binding and stability in D-amino acid oxidase from Rhodotorula gracilis (2006), FEBS J., 273, 504-512.
[Geueke 2007] Geueke, B.; Weckbecker, A.; Hummel, W. Overproduction and characterization of a recombinant D-amino acid oxidase from Arthrobacter protophormiae (2007), Appl. Microbiol. Biotechnol., 74, 1240-1247.
[Pollegioni 2008] Pollegioni, L.; Molla, G.; Sacchi, S.; Rosini, E.; Verga, R.; Pilone, M.S. Properties and applications of microbial D-amino acid oxidases: current state and perspectives (2008), Appl. Microbiol. Biotechnol., 78, 1-16.
[Kawazoe 2007a] Kawazoe, T.; Tsuge, H.; Imagawa, T.; Aki, K.; Kuramitsu, S.; Fukui, K. Structural basis of D-DOPA oxidation by D-amino acid oxidase: altersodiumtive pathway for dopamine biosynthesis (2007), Biochem. Biophys. Res. Commun., 355, 385-391.
[Arroyo 2007] Arroyo, M.; Menendez, M.; Garcia, J.L.; Campillo, N.; Hormigo, D.; De la Mata, I.; Castillon, M.P.; Acebal, C. The role of cofactor binding in tryptophan accessibility and conformational stability of His-tagged D-amino acid oxidase from Trigonopsis variabilis (2007), Biochim. Biophys. Acta, 1774, 556-565.
[Boselli 2007] Boselli, A.; Piubelli, L.; Molla, G.; Pilone, M.S.; Pollegioni, L.; Sacchi, S. Investigating the role of active site residues of Rhodotorula gracilis D-amino acid oxidase on its substrate specificity (2007), Biochimie, 89, 360-368.
[Sparey 2008] Sparey, T.; Abeywickrema, P.; Almond, S.; Brandon, N.; Byrne, N.; Campbell, A.; Hutson, P.H.; Jacobson, M.; Jones, B.; Munshi, S.; Pascarella, D.; Pike, A.; Prasad, G.S.; Sachs, N.; Sakatis, M.; Sardana, V.; Venkatraman, S.; Young, M.B. The discovery of fused pyrrole carboxylic acids as novel, potent D-amino acid oxidase (DAO) inhibitors (2008), Bioorg. Med. Chem. Lett., 18, 3386-3391.
[Pollegioni 2007a] Pollegioni, L.; Piubelli, L.; Sacchi, S.; Pilone, M.S.; Molla, G. Physiological functions of D-amino acid oxidases: from yeast to humans (2007), Cell. Mol. Life Sci., 64, 1373-1394.
[Pollegioni 2007b] Pollegioni, L.; Sacchi, S.; Caldinelli, L.; Boselli, A.; Pilone, M.S.; Piubelli, L.; Molla, G. Engineering the properties of D-amino acid oxidases by a rational and a directed evolution approach (2007), Curr. Protein Pept. Sci., 8, 600-618.
[Adage 2008] Adage, T.; Trillat, A.C.; Quattropani, A.; Perrin, D.; Cavarec, L.; Shaw, J.; Guerassimenko, O.; Giachetti, C.; Greco, B.; Chumakov, I.; Halazy, S.; Roach, A.; Zaratin, P. In vitro and in vivo pharmacological profile of AS057278, a selective D-amino acid oxidase inhibitor with potential anti-psychotic properties (2008), Eur. Neuropsychopharmacol., 18, 200-214.
[Chen 2007] Chen, Y.; Chen, W.; Wang, Y.; Huang, M.; Chern, M. Spatiotemporal expression of zebrafish D-amino acid oxidase during early embryogenesis (2007), Fish Physiol. Biochem., 33, 73-80.
[Caligiuri 2008] Caligiuri, A.; DArrigo, P.; Rosini, E.; Pedrocchi-Fantoni, G.; Tessaro, D.; Molla, G.; Servi, S.; Pollegioni, L. Activity of yeast D-amino acid oxidase on aromatic unnatural amino acids (2008), J. Mol. Catal. B, 50, 93-98.
[Yoshikawa 2008] Yoshikawa, M.; Shinomiya, T.; Takayasu, N.; Tsukamoto, H.; Kawaguchi, M.; Kobayashi, H.; Oka, T.; Hashimoto, A. Long-term treatment with morphine increases the D-serine content in the rat brain by regulating the mRNA and protein expressions of serine racemase and D-amino acid oxidase (2008), J. Pharmacol. Sci., 107, 270-276.
[Konno 2009] Konno, R.; Okamura, T.; Kasai, N.; Summer, K.H.; Niwa, A. Mutant rat strain lacking D-amino-acid oxidase (2009), Amino Acids, 37, 367-375.
[Williams 2009] Williams, M. Commentary: genome-based CNS drug discovery: D-amino acid oxidase (DAAO) as a novel target for antipsychotic medications: progress and challenges (2009), Biochem. Pharmacol., 78, 1360-1365.
[Khoronenkova 2008b] Khoronenkova, S.V.; Tishkov, V.I. D-amino acid oxidase: physiological role and applications (2008), Biochemistry (Moscow), 73, 1511-1518.
[Gholizadeh 2009] Gholizadeh, A.; Kohnehrouz, B.B.; Biochemistry (Moscow) 74, 137-144 (2009) Molecular cloning and expression in Escherichia coli of an active fused Zea mays L. D-amino acid oxidase
[Hsieh 2009] Hsieh, H.C.; Kuan, I.C.; Lee, S.L.; Tien, G.Y.; Wang, Y.J.; Yu, C.Y. Stabilization of D-amino acid oxidase from Rhodosporidium toruloides by immobilization onto magnetic nanoparticles (2009), Biotechnol. Lett., 31, 557-563.
[Dib 2008] Dib, I.; Nidetzky, B. The stabilizing effects of immobilization in D-amino acid oxidase from Trigonopsis variabilis (2008), BMC Biotechnol., 8, 72.
[Nguyen 2009] Nguyen, L.P.; Hsu, E.L.; Chowdhury, G.; Dostalek, M.; Guengerich, F.P.; Bradfield, C.A. D-amino acid oxidase generates agonists of the aryl hydrocarbon receptor from D-tryptophan (2009), Chem. Res. Toxicol., 22, 1897-1904.
[Rosini 2009] Rosini, E.; Pollegioni, L.; Ghisla, S.; Orru, R.; Molla, G. Optimization of D-amino acid oxidase for low substrate concentrations - towards a cancer enzyme therapy (2009), FEBS J., 276, 4921-4932.
[Labrie 2009a] Labrie, V.; Wang, W.; Barger, S.W.; Baker, G.B.; Roder, J.C.; Genes Brain Behav. 9, 11-25 (2009) Genetic loss of D-amino acid oxidase activity reverses schizophrenia-like phenotypes in mice
[Miyoshi 2009] Miyoshi, Y.; Hamase, K.; Tojo, Y.; Mita, M.; Konno, R.; Zaitsu, K. Determination of D-serine and D-alanine in the tissues and physiological fluids of mice with various D-amino-acid oxidase activities using two-dimensional high-performance liquid chromatography with fluorescence detection (2009), J. Chromatogr. B, 877, 2506-2512.
[Duplantier 2009] Duplantier, A.J.; Becker, S.L.; Bohanon, M.J.; Borzilleri, K.A.; Chrunyk, B.A.; Downs, J.T.; Hu, L.Y.; El-Kattan, A.; James, L.C.; Liu, S.; Lu, J.; Maklad, N.; Mansour, M.N.; Mente, S.; Piotrowski, M.A.; Sakya, S.M.; Sheehan, S.; Steyn, S.J.; Strick, C.A.; Williams, V.A.; Zhang, L. Discovery, SAR, and pharmacokinetics of a novel 3-hydroxyquinolin-2(1H)-one series of potent D-amino acid oxidase (DAAO) inhibitors (2009), J. Med. Chem., 52, 3576-3585.
[Ono 2009] Ono, K.; Shishido, Y.; Park, H.K.; Kawazoe, T.; Iwana, S.; Chung, S.P.; Abou El-Magd, R.M.; Yorita, K.; Okano, M.; Watanabe, T.; Sano, N.; Bando, Y.; Arima, K.; Sakai, T.; Fukui, K. Potential pathophysiological role of D-amino acid oxidase in schizophrenia: immunohistochemical and in situ hybridization study of the expression in human and rat brain (2009), J. Neural Transm., 116, 1335-1347.
[Smith 2009] Smith, S.M.; Uslaner, J.M.; Yao, L.; Mullins, C.M.; Surles, N.O.; Huszar, S.L.; McNaughton, C.H.; Pascarella, D.M.; Kandebo, M.; Hinchliffe, R.M.; Sparey, T.; Brandon, N.J.; Jones, B.; Venkatraman, S.; Young, M.B.; Sachs, N.; Jacobson, M.A.; Hutson, P.H. The behavioral and neurochemical effects of a novel D-amino acid oxidase inhibitor compound 8 [4H-thieno [3,2-b]pyrrole-5-carboxylic acid] and D-serine (2009), J. Pharmacol. Exp. Ther., 328, 921-930.
[Zhao 2009a] Zhao, W.J.; Gao, Z.Y.; Wei, H.; Nie, H.Z.; Zhao, Q.; Zhou, X.J.; Wang, Y.X. Spinal D-amino acid oxidase contributes to neuropathic pain in rats (2009), J. Pharmacol. Exp. Ther., 332, 248-254.
[Abou El-Magd 2009] Abou El-Magd, R.; Park, H.; Kawazoe, T.; Iwana, S.; Ono, K.; Chung, S.; Miyano, M.; Yorita, K.; Sakai, T.; Fukui, K.; J. Psychopharmacol. (Oxford) 2009, 1-13 (2009) The effect of risperidone on D-amino acid oxidase activity as a hypothesis for a novel mechanism of action in the treatment of schizophrenia
[Tojo 2009] Tojo, Y.; Hamase, K.; Konno, R.; Koyanagi, S.; Ohdo, S.; Zaitsu, K. Simple and rapid genotyping of D-amino acid oxidase gene recognizing a crucial variant in the ddY strain using microchip electrophoresis (2009), J. Sep. Sci., 32, 430-436.
[Romano 2009] Romano, D.; Molla, G.; Pollegioni, L.; Marinelli, F. Optimization of human D-amino acid oxidase expression in Escherichia coli (2009), Protein Expr. Purif., 68, 72-78.
[Caldinelli 2009] Caldinelli, L.; Molla, G.; Sacchi, S.; Pilone, M.S.; Pollegioni, L. Relevance of weak flavin binding in human D-amino acid oxidase (2009), Protein Sci., 18, 801-810.
[Mueller 2010] Mueller, M.; Kratzer, R.; Schiller, M.; Slavica, A.; Rechberger, G.; Kollroser, M.; Nidetzky, B. The role of Cys108 in Trigonopsis variabilis D-amino acid oxidase examined through chemical oxidation studies and point mutations C108S and C108D (2010), Biochim. Biophys. Acta, 1804, 1483-1491.
[Zain 2010] Zain, Z.M.; ONeill, R.D.; Lowry, J.P.; Pierce, K.W.; Tricklebank, M.; Dewa, A.; Ab Ghani, S. Development of an implantable D-serine biosensor for in vivo monitoring using mammalian D-amino acid oxidase on a poly (o-phenylenediamine) and Nafion-modified platinum-iridium disk electrode (2010), Biosens. Bioelectron., 25, 1454-1459.
[Abad 2011] Abad, S.; Nahalka, J.; Winkler, M.; Bergler, G.; Speight, R.; Glieder, A.; Nidetzky, B. High-level expression of Rhodotorula gracilis D: -amino acid oxidase in Pichia pastoris (2011), Biotechnol. Lett., 33, 557-563.
[Katane 2010b] Katane, M.; Saitoh, Y.; Seida, Y.; Sekine, M.; Furuchi, T.; Homma, H.; Chem. Biodivers. 7, 1424-1434 (2010) Comparative characterization of three D-aspartate oxidases and one D-amino acid oxidase from Caenorhabditis elegans
[Konno 2010] Konno, R.; Hamase, K.; Maruyama, R.; Zaitsu, K. Mutant mice and rats lacking D-amino acid oxidase (2010), Chem. Biodivers., 7, 1450-1458.
[Chung 2010] Chung, S.P.; Sogabe, K.; Park, H.K.; Song, Y.; Ono, K.; Abou El-Magd, R.M.; Shishido, Y.; Yorita, K.; Sakai, T.; Fukui, K. Potential cytotoxic effect of hydroxypyruvate produced from D-serine by astroglial D-amino acid oxidase (2010), J. Biochem., 148, 743-753.
[Saam 2010] Saam, J.; Rosini, E.; Molla, G.; Schulten, K.; Pollegioni, L.; Ghisla, S. O2 reactivity of flavoproteins: dynamic access of dioxygen to the active site and role of a H+ relay system in D-amino acid oxidase (2010), J. Biol. Chem., 285, 24439-24446.
[Abad 2010] Abad, S.; Nahalka, J.; Bergler, G.; Arnold, S.A.; Speight, R.; Fotheringham, I.; Nidetzky, B.; Glieder, A. Stepwise engineering of a Pichia pastoris D-amino acid oxidase whole cell catalyst (2010), Microb. Cell Fact., 9, 24.
[Wong 2010] Wong, K.S.; Fong, W.P.; Tsang, P.W. A single Phe54Tyr substitution improves the catalytic activity and thermostability of Trigonopsis variabilis D-amino acid oxidase (2010), New Biotechnol., 27, 78-84.
[Caldinelli 2010] Caldinelli, L.; Molla, G.; Bracci, L.; Lelli, B.; Pileri, S.; Cappelletti, P.; Sacchi, S.; Pollegioni, L. Effect of ligand binding on human D-amino acid oxidase: implications for the development of new drugs for schizophrenia treatment (2010), Protein Sci., 19, 1500-1512.
[Sacchi 2012] Sacchi, S.; Caldinelli, L.; Cappelletti, P.; Pollegioni, L.; Molla, G. Structure-function relationships in human D-amino acid oxidase (2012), Amino Acids, 43, 1833-1850.
[Miyoshi 2012] Miyoshi, Y.; Konno, R.; Sasabe, J.; Ueno, K.; Tojo, Y.; Mita, M.; Aiso, S.; Hamase, K. Alteration of intrinsic amounts of D-serine in the mice lacking serine racemase and D-amino acid oxidase (2012), Amino Acids, 43, 1919-1931.
[Komarova 2012] Komarova, N.V.; Golubev, I.V.; Khoronenkova, S.V.; Chubar, T.A.; Tishkov, V.I.; Biochemistry 77, 1181-1189 (2012) Engineering of substrate specificity of D-amino acid oxidase from the yeast Trigonopsis variabilis: directed mutagenesis of Phe258 residue
[Raje 2013] Raje, M.; Hin, N.; Duvall, B.; Ferraris, D.V.; Berry, J.F.; Thomas, A.G.; Alt, J.; Rojas, C.; Slusher, B.S.; Tsukamoto, T. Synthesis of kojic acid derivatives as secondary binding site probes of D-amino acid oxidase (2013), Bioorg. Med. Chem. Lett., 23, 3910-3913.
[Soma 2013] Soma, H.; Furuya, R.; Kaneko, R.; Tsukamoto, A.; Sirasu, K.; Tanigawa, M.; Nagata, Y. D-Amino acid oxidase and presence of D-proline in Xenopus laevis (2013), Comp. Biochem. Physiol. B, 166, 165-171.
[Kopf 2011] Kopf, J.; Hormigo, D.; Garcia, J.L.; Acebal, C.; de la Mata, I.; Arroyo, M. Inhibition of recombinant d-amino acid oxidase from Trigonopsis variabilis by salts (2011), Enzyme Res., 2011, 158541.
[Frattini 2011] Frattini, L.F.; Piubelli, L.; Sacchi, S.; Molla, G.; Pollegioni, L. Is rat an appropriate animal model to study the involvement of D-serine catabolism in schizophrenia? Insights from characterization of D-amino acid oxidase (2011), FEBS J., 278, 4362-4373.
[Hondo 2013] Hondo, T.; Warizaya, M.; Niimi, T.; Namatame, I.; Yamaguchi, T.; Nakanishi, K.; Hamajima, T.; Harada, K.; Sakashita, H.; Matsumoto, Y.; Orita, M.; Takeuchi, M. 4-Hydroxypyridazin-3(2H)-one derivatives as novel D-amino acid oxidase inhibitors (2013), J. Med. Chem., 56, 3582-3592.
[Gisby 2012] Gisby, M.F.; Mudd, E.A.; Day, A.; Plant Physiol. 160, 2219-2226 (2012) Growth of transplastomic cells expressing D-amino acid oxidase in chloroplasts is tolerant to D-alanine and inhibited by D-valine
[Hou 2013] Hou, J.; Liu, Y.; Li, Q.; Yang, J. High activity expression of D-amino acid oxidase in Escherichia coli by the protein expression rate optimization (2013), Protein Expr. Purif., 88, 120-126.
[Pollegioni 2011] Pollegioni, L.; Molla, G. New biotech applications from evolved D-amino acid oxidases (2011), Trends Biotechnol., 29, 276-283.
[Sacchi 2013] Sacchi, S. D-Serine metabolism new insights into the modulation of D-amino acid oxidase activity (2013), Biochem. Soc. Trans., 41, 1551-1556 .
[Hin 2016] Hin, N.; Duvall, B.; Berry, J.F.; Ferraris, D.V.; Rais, R.; Alt, J.; Rojas, C.; Slusher, B.S.; Tsukamoto, T. D-Amino acid oxidase inhibitors based on the 5-hydroxy-1,2,4-triazin-6(1H)-one scaffold (2016), Bioorg. Med. Chem. Lett., 26, 2088-2091 .
[Hopkins 2013] Hopkins, S.C.; Heffernan, M.L.; Saraswat, L.D.; Bowen, C.A.; Melnick, L.; Hardy, L.W.; Orsini, M.A.; Allen, M.S.; Koch, P.; Spear, K.L.; Foglesong, R.J.; Soukri, M.; Chytil, M.; Fang, Q.K.; Jones, S.W.; Varney, M.A.; Panatier, A.; Oliet, S.H.; Pollegioni, L.; Piubelli, L.; Molla, G.; Nardini, M.; Large, T.H. Structural, kinetic, and pharmacodynamic mechanisms of D-amino acid oxidase inhibition by small molecules (2013), J. Med. Chem., 56, 3710-3724 .
[Hin 2015] Hin, N.; Duvall, B.; Ferraris, D.; Alt, J.; Thomas, A.G.; Rais, R.; Rojas, C.; Wu, Y.; Wozniak, K.M.; Slusher, B.S.; Tsukamoto, T. 6-Hydroxy-1,2,4-triazine-3,5(2H,4H)-dione derivatives as novel D-amino acid oxidase inhibitors (2015), J. Med. Chem., 58, 7258-7272 .
[Notarangelo 2015] Notarangelo, F.M.; Wang, X.D.; Horning, K.J.; Schwarcz, R. Role of D-amino acid oxidase in the production of kynurenine pathway metabolites from D-tryptophan in mice (2015), J. Neurochem., 136, 804-814.
[Yoshimoto 2014] Yoshimoto, M.; Okamoto, M.; Ujihashi, K.; Okita, T.; Langmuir 30, 6180-6186 (2014) Selective oxidation of D-amino acids catalyzed by oligolamellar liposomes intercalated with D-amino acid oxidase
[Sasabe 2016] Sasabe, J.; Miyoshi, Y.; Rakoff-Nahoum, S.; Zhang, T.; Mita, M.; Davis, B.M.; Hamase, K.; Waldor, M.K. Interplay between microbial D-amino acids and host D-amino acid oxidase modifies murine mucosal defence and gut microbiota (2016), Nat. Microbiol., 1, 16125 .
[Liu 2017] Liu, Q.; Chen, L.; Zhang, Z.; Du, B.; Xiao, Y.; Yang, K.; Gong, L.; Wu, L.; Li, X.; He, Y. pH-Dependent enantioselectivity of D-amino acid oxidase in aqueous solution (2017), Sci. Rep., 7, 2994 .
[Trimmer 2017] Trimmer, E.E.; Wanninayake, U.S.; Fitzpatrick, P.F. Mechanistic studies of an amine oxidase derived from D-amino acid oxidase (2017), Biochemistry, 56, 2024-2030 .
[Yasukawa 2018] Yasukawa, K.; Motojima, F.; Ono, A.; Asano, Y. Expansion of the substrate specificity of porcine kidney D-amino acid oxidase for S-stereoselective oxidation of 4-Cl-benzhydrylamine (2018), ChemCatChem, 10, 3500-3505 .
[Yasukawa 2020] Yasukawa, K.; Kawahara, N.; Motojima, F.; Nakano, S.; Asano, Y. Porcine kidney D-amino acid oxidase-derived R-amine oxidases with new substrate specificities (2020), Enzymes, 47, 117-136 .
[Kato 2018] Kato, Y.; Hin, N.; Maita, N.; Thomas, A.G.; Kurosawa, S.; Rojas, C.; Yorita, K.; Slusher, B.S.; Fukui, K.; Tsukamoto, T. Structural basis for potent inhibition of D-amino acid oxidase by thiophene carboxylic acids (2018), Eur. J. Med. Chem., 159, 23-34 .
[Rosini 2017] Rosini, E.; Caldinelli, L.; Piubelli, L. Assays of D-amino acid oxidase activity (2017), Front. Mol. Biosci., 4, 102 .
[Murtas 2017] Murtas, G.; Sacchi, S.; Valentino, M.; Pollegioni, L. Biochemical properties of human D-amino acid oxidase (2017), Front. Mol. Biosci., 4, 88 .
[Rachadech 2020] Rachadech, W.; Kato, Y.; Abou El-Magd, R.M.; Shishido, Y.; Kim, S.H.; Sogabe, H.; Maita, N.; Yorita, K.; Fukui, K. P219L substitution in human D-amino acid oxidase impacts the ligand binding and catalytic efficiency (2020), J. Biochem., 168, 557-567 .
[Subramanian 2018] Subramanian, K.; Gora, A.; Spruijt, R.; Mitusinska, K.; Suarez-Diez, M.; Martins Dos Santos, V.; Schaap, P.J. Modulating D-amino acid oxidase (DAAO) substrate specificity through facilitated solvent access (2018), PLoS ONE, 13, e0198990 .
[Shimekake 2019] Shimekake, Y.; Furuichi, T.; Abe, K.; Kera, Y.; Takahashi, S. A novel thermostable D-amino acid oxidase of the thermophilic fungus Rasamsonia emersonii strain YA (2019), Sci. Rep., 9, 11948 .